Kinetic measurements of one enzymatic reaction
Escherichia coli: methionyl aminopeptidase (EC 3.4.11.18), map (P0AE18). Source: Kinetic and spectroscopic characterization of the H178A methionyl aminopeptidase from Escherichia coli (PMID 12755633).
  forward direction; cofactor Co2+; rate law Michaelis-Menten; recombinant; pH 7.5, 30 °C; concentration(Met-Pro-p-nitroanilide) 0 to 0.016 M, Km(Met-Pro-p-nitroanilide) 6e-05 ± 1e-05 M, kcat 0.59 s^-1, concentration(unknown compound) 2e-06 M, concentration(Co2+) 1.2e-05 M, kcat/Km(Met-Pro-p-nitroanilide) 9800 M^-1 s^-1, Vmax 2e-05 ± 3.333e-06 mol s^-1 g^-1
  forward direction; cofactor Co2+
  forward direction; cofactor Fe2+; rate law Michaelis-Menten; recombinant; pH 7.5, 30 °C; Vmax 4.833e-05 ± 5e-06 mol s^-1 g^-1, Km(Met-Pro-p-nitroanilide) 9e-05 ± 1e-05 M, concentration(Met-Pro-p-nitroanilide) 0 to 0.016 M, kcat 1.4 s^-1, concentration(unknown compound) 2e-06 M, kcat/Km(Met-Pro-p-nitroanilide) 1.68e+04 M^-1 s^-1, concentration(Fe2+) 1.2e-05 M
  forward direction; cofactor Fe2+
Escherichia coli: methionyl aminopeptidase (EC 3.4.11.18), map (P0AE20). Source: Kinetic and mutational studies of the number of interacting divalent cations required by bacterial and human methionine aminopeptidases (PMID 17929833).
  forward direction; rate law Michaelis-Menten; recombinant; pH 8, 23 °C; concentration(unknown compound) 1e-07 M, kcat 1.817 ± 0.1667 s^-1, concentration(Met-Pro-p-nitroanilide) 0 to 0.003 M, Km(Met-Pro-p-nitroanilide) 0.00018 ± 2e-05 M
  forward direction; activated by Co2+; rate law Hill Cooperativity; recombinant; pH 8, 23 °C; S_half(Co2+) 2e-07 ± 2e-08 M, concentration(unknown compound) 1e-07 M, concentration(Co2+) 0 to 2e-06 M, Hill coefficient(Co2+) 2.1 ± 0.2
Homo sapiens: methionyl aminopeptidase (EC 3.4.11.18).
  forward direction; rate law Michaelis-Menten; recombinant; pH 8, 23 °C; Km(Met-Pro-p-nitroanilide) 0.000564 ± 5.8e-05 M, concentration(unknown compound) 1e-06 M, kcat 0.006167 ± 0.0005 s^-1, concentration(Met-Pro-p-nitroanilide) 0 to 0.003 M
  forward direction; rate law Michaelis-Menten; recombinant; pH 8, 23 °C; concentration(unknown compound) 4e-07 M, kcat 0.425 ± 0.015 s^-1, Km(Met-Pro-p-nitroanilide) 0.00074 ± 8e-05 M, concentration(Met-Pro-p-nitroanilide) 0 to 0.003 M
Homo sapiens: methionyl aminopeptidase (EC 3.4.11.18), METAP1 (P53582). Source: Kinetic and mutational studies of the number of interacting divalent cations required by bacterial and human methionine aminopeptidases (PMID 17929833).
  forward direction
  forward direction; activated by Co2+; rate law Hill Cooperativity; recombinant; pH 8, 23 °C; concentration(unknown compound) 4e-07 M, S_half(Co2+) 2.6e-07 ± 3e-08 M, Hill coefficient(Co2+) 2.9 ± 0.2, concentration(Co2+) 0 to 6e-07 M
  forward direction; activated by Co2+
Homo sapiens: methionyl aminopeptidase (EC 3.4.11.18), METAP1D (Q6UB28). Source: Kinetic and mutational studies of the number of interacting divalent cations required by bacterial and human methionine aminopeptidases (PMID 17929833).
  forward direction; rate law Michaelis-Menten; recombinant; pH 8, 23 °C; concentration(Met-Pro-p-nitroanilide) 0 to 0.003 M, Km(Met-Pro-p-nitroanilide) 0.000573 ± 4.5e-05 M, kcat 0.007 ± 0.001 s^-1, concentration(unknown compound) 4e-07 M
  forward direction; rate law Michaelis-Menten; recombinant; pH 8, 23 °C; Km(Met-Pro-p-nitroanilide) 0.000588 ± 7.2e-05 M, kcat 0.006667 ± 0.001667 s^-1, concentration(Met-Pro-p-nitroanilide) 0 to 0.003 M, concentration(unknown compound) 1e-06 M
  forward direction; activated by Co2+; rate law Hill Cooperativity; recombinant; pH 8, 23 °C; concentration(unknown compound) 1e-06 M, concentration(Co2+) 0 to 1.3e-06 M, S_half(Co2+) 4.2e-07 ± 5e-08 M, Hill coefficient(Co2+) 1.8 ± 0.2
  forward direction; activated by Co2+; rate law Hill Cooperativity; recombinant; pH 8, 23 °C; S_half(Co2+) 3.7e-07 ± 4e-08 M, Hill coefficient(Co2+) 2 ± 0.2, concentration(Co2+) 0 to 1.7e-06 M, concentration(unknown compound) 1e-06 M

Reaction: H2O + Met-Pro-p-nitroanilide <-> L-Methionine + Prolyl-p-nitroanilide (SABIO-RK)
MetaNetX Reaction: MNXR132923